Reaction: ATP + Glucose <-> ADP + Glucose 6-phosphate (SABIO-RK) (part 2 of 2)

Oryctolagus cuniculus: hexokinase (EC 2.7.1.1). Source: Regulatory properties of rabbit red blood cell hexokinase at conditions close to physiological (PMID 6722185).
  ATP + Glucose => ADP + Glucose 6-phosphate; tissue erythrocyte; rate law Product inhibition; pH 7.2, 30 °C; concentration(ATP) 0.0002 to 0.002 M, concentration(Glucose) 1.5e-05 to 0.0002 M, Ki(Glucose 6-phosphate) 2.5e-05 ± 5e-06 M
  ATP + Glucose => Glucose 6-phosphate + ADP; tissue erythrocyte; inhibited by Fructose 6-phosphate; rate law Inhibition; pH 7.2, 30 °C; concentration(Glucose) 1.5e-05 to 0.0002 M, concentration(ATP) 0.0002 to 0.002 M, Ki(Fructose 6-phosphate) 0.0004 ± 5e-05 M
  Glucose + ATP => ADP + Glucose 6-phosphate; tissue erythrocyte; inhibited by Glycerone phosphate; rate law Inhibition; pH 7.2, 30 °C; concentration(Glucose) 1.5e-05 to 0.0002 M, Ki(Glycerone phosphate) 0.0055 ± 0.0005 M, concentration(ATP) 0.0002 to 0.002 M
  Glucose + ATP => ADP + Glucose 6-phosphate; tissue erythrocyte; inhibited by D-Glyceraldehyde 3-phosphate; rate law Inhibition; pH 7.2, 30 °C; Ki(D-Glyceraldehyde 3-phosphate) 0.016 ± 0.002 M, concentration(Glucose) 1.5e-05 to 0.0002 M, concentration(ATP) 0.0002 to 0.002 M
  ATP + Glucose => ADP + Glucose 6-phosphate; tissue erythrocyte; inhibited by Glycerate 3-phosphate; rate law Inhibition; pH 7.2, 30 °C; concentration(Glucose) 1.5e-05 to 0.0002 M, concentration(ATP) 0.0002 to 0.002 M, Ki(Glycerate 3-phosphate) 0.0045 ± 5e-05 M
  Glucose + ATP => ADP + Glucose 6-phosphate; tissue erythrocyte; inhibited by 2-Phospho-D-glycerate; rate law Inhibition; pH 7.2, 30 °C; Ki(2-Phospho-D-glycerate) 0.01 M, concentration(ATP) 0.0002 to 0.002 M, concentration(Glucose) 1.5e-05 to 0.0002 M
  Glucose + ATP => Glucose 6-phosphate + ADP; tissue erythrocyte; inhibited by AMP; rate law Inhibition; pH 7.2, 30 °C; concentration(Glucose) 1.5e-05 to 0.0002 M, Ki(AMP) 0.0035 ± 0.0002 M, concentration(ATP) 0.0002 to 0.002 M
  ATP + Glucose => ADP + Glucose 6-phosphate; tissue erythrocyte; inhibited by D-Ribulose 5-phosphate; rate law Inhibition; pH 7.2, 30 °C; concentration(Glucose) 1.5e-05 to 0.0002 M, Ki(D-Ribulose 5-phosphate) 0.003 ± 0.0005 M, concentration(ATP) 0.0002 to 0.002 M
  ATP + Glucose => ADP + Glucose 6-phosphate; tissue erythrocyte; inhibited by D-Ribose 5-phosphate; rate law Inhibition; pH 7.2, 30 °C; concentration(Glucose) 1.5e-05 to 0.0002 M, Ki(D-Ribose 5-phosphate) 0.0145 ± 0.0015 M, concentration(ATP) 0.0002 to 0.002 M
  ATP + Glucose => Glucose 6-phosphate + ADP; tissue erythrocyte; inhibited by D-Xylulose 5-phosphate; rate law Inhibition; pH 7.2, 30 °C; concentration(ATP) 0.0002 to 0.002 M, Ki(D-Xylulose 5-phosphate) 0.0024 ± 0.00015 M, concentration(Glucose) 1.5e-05 to 0.0002 M
  ATP + Glucose => Glucose 6-phosphate + ADP; tissue erythrocyte; inhibited by D-Erythrose 4-phosphate; rate law Inhibition; pH 7.2, 30 °C; concentration(ATP) 0.0002 to 0.002 M, concentration(Glucose) 1.5e-05 to 0.0002 M, Ki(D-Erythrose 4-phosphate) 0.001 ± 0.0001 M
  Glucose + ATP => ADP + Glucose 6-phosphate; tissue erythrocyte; inhibited by Glucose 1,6-diphosphate; rate law Inhibition; pH 7.2, 30 °C; concentration(ATP) 0.0002 to 0.002 M, Ki(Glucose 1,6-diphosphate) 5e-05 ± 5e-06 M, concentration(Glucose) 1.5e-05 to 0.0002 M
  Glucose + ATP => ADP + Glucose 6-phosphate; tissue erythrocyte; inhibited by Mannose 6-phosphate; rate law Inhibition; pH 7.2, 30 °C; Ki(Mannose 6-phosphate) 6e-05 ± 5e-06 M, concentration(ATP) 0.0002 to 0.002 M, concentration(Glucose) 1.5e-05 to 0.0002 M
Plasmodium falciparum: hexokinase (EC 2.7.1.1), HK (Q02155). Source: Malarial parasite hexokinase and hexokinase-dependent glutathione reduction in the Plasmodium falciparum-infected human erythrocyte (PMID 3316204).
  Glucose + ATP => Glucose 6-phosphate + ADP; rate law Michaelis-Menten; 37 °C; Vmax 1.5e-08 ± 3.333e-09 M s^-1, Km(Glucose) 0.000431 ± 2.1e-05 M
  ATP + Glucose => Glucose 6-phosphate + ADP; rate law Michaelis-Menten; 37 °C; Km(ATP) 0.0031 ± 0.0014 M, Vmax 3e-08 ± 2.167e-08 M s^-1
  Glucose + ATP => Glucose 6-phosphate + ADP; rate law Michaelis-Menten; 37 °C; Vmax 8.333e-08 M s^-1, Km(Glucose) 0.000549 M
Rattus norvegicus: hexokinase (EC 2.7.1.1). Source: The stimulus-secretion coupling of glucose-induced insulin release. Fasting-induced adaptation of key glycolytic enzymes in isolated islets (PMID 130379).
  Glucose + ATP => Glucose 6-phosphate + ADP; tissue pancreatic islet; pH 7.4, 37 °C; concentration(ATP) 0.0001 M, Km(Glucose) 5.6e-05 M, concentration(Glucose) 0.0001 to 0.1 M, Vmax 8.333e-08 mol s^-1 g^-1
  ATP + Glucose => ADP + Glucose 6-phosphate; tissue pancreatic islet; pH 7.4, 37 °C; Km(Glucose) 3.7e-05 M, concentration(ATP) 0.005 M, concentration(Glucose) 5e-05 to 0.02 M
  ATP + Glucose => ADP + Glucose 6-phosphate; tissue pancreatic islet; rate law Noncompetitive product inhibition; pH 7.4, 37 °C; concentration(ATP) 0.005 M, concentration(Glucose 6-phosphate) 0.0001 to 0.001 M, concentration(Glucose) 5e-05 to 0.02 M, Ki(Glucose 6-phosphate) 0.00015 M
  ATP + Glucose => Glucose 6-phosphate + ADP; tissue pancreatic islet; specific enz. activity 2.389e-07 ± 1.667e-08 mol s^-1 g^-1, concentration(Glucose 6-phosphate) 0.1 M, concentration(ATP) 0.005 M
  ATP + Glucose => ADP + Glucose 6-phosphate; tissue pancreatic islet; concentration(ATP) 0.005 M, specific enz. activity 2.028e-07 ± 2.5e-08 mol s^-1 g^-1, concentration(Glucose 6-phosphate) 0.1 M
  Glucose + ATP => Glucose 6-phosphate + ADP; tissue pancreatic islet; concentration(ATP) 0.005 M, concentration(Glucose) 0.1 M, specific enz. activity 2.111e-07 ± 1.389e-08 mol s^-1 g^-1
  Glucose + ATP => Glucose 6-phosphate + ADP; tissue pancreatic islet; concentration(Glucose 6-phosphate) 0.02 M, concentration(ATP) 0.005 M, specific enz. activity 1.306e-07 ± 1.111e-08 mol s^-1 g^-1
  ATP + Glucose => ADP + Glucose 6-phosphate; tissue pancreatic islet; concentration(Glucose) 0.02 M, concentration(ATP) 0.005 M, specific enz. activity 1.667e-07 ± 1.667e-08 mol s^-1 g^-1
  Glucose + ATP => Glucose 6-phosphate + ADP; tissue pancreatic islet; concentration(ATP) 0.005 M, concentration(Glucose 6-phosphate) 0.001 M, specific enz. activity 1.306e-07 ± 5.556e-09 mol s^-1 g^-1
  ATP + Glucose => Glucose 6-phosphate + ADP; tissue pancreatic islet; specific enz. activity 1.639e-07 ± 1.389e-08 mol s^-1 g^-1, concentration(ATP) 0.005 M, concentration(Glucose) 0.001 M
  ATP + Glucose => Glucose 6-phosphate + ADP; tissue pancreatic islet; specific enz. activity 1e-07 ± 5.556e-09 mol s^-1 g^-1, concentration(Glucose) 0.0001 M, concentration(ATP) 0.005 M
  ATP + Glucose => Glucose 6-phosphate + ADP; tissue pancreatic islet; specific enz. activity 8.333e-08 ± 5.556e-09 mol s^-1 g^-1, concentration(ATP) 0.005 M, concentration(Glucose) 0.0001 M
  ATP + Glucose => ADP + Glucose 6-phosphate; tissue pancreatic islet; concentration(Glucose) 0.02 M, concentration(ATP) 0.0001 M, specific enz. activity 1.111e-07 ± 1.389e-08 mol s^-1 g^-1
  ATP + Glucose => Glucose 6-phosphate + ADP; tissue pancreatic islet; concentration(Glucose) 0.0001 M, concentration(ATP) 0.005 M, specific enz. activity 5.556e-08 ± 8.333e-09 mol s^-1 g^-1
  ATP + Glucose => Glucose 6-phosphate + ADP; tissue pancreatic islet; specific enz. activity 1.361e-07 ± 1.111e-08 mol s^-1 g^-1, concentration(ATP) 0.005 M, concentration(Glucose) 0.001 M
  Glucose + ATP => Glucose 6-phosphate + ADP; tissue pancreatic islet; concentration(Glucose) 0.02 M, concentration(ATP) 0.005 M, specific enz. activity 8.611e-08 ± 1.111e-08 mol s^-1 g^-1
  ATP + Glucose => Glucose 6-phosphate + ADP; tissue pancreatic islet; specific enz. activity 1.389e-07 ± 1.667e-08 mol s^-1 g^-1, concentration(Glucose) 0.02 M, concentration(ATP) 0.005 M
  ATP + Glucose => Glucose 6-phosphate + ADP; tissue pancreatic islet; specific enz. activity 1.389e-07 ± 1.667e-08 mol s^-1 g^-1, concentration(Glucose) 0.1 M, concentration(ATP) 0.005 M
  Glucose + ATP => Glucose 6-phosphate + ADP; tissue pancreatic islet; concentration(Glucose) 0.1 M, specific enz. activity 1.667e-07 ± 1.111e-08 mol s^-1 g^-1, concentration(ATP) 0.005 M
  ATP + Glucose => ADP + Glucose 6-phosphate; tissue pancreatic islet; inhibited by alpha-D-Mannoheptulopyranose; concentration(ATP) 0.005 M, specific enz. activity 1.389e-07 ± 2.222e-08 mol s^-1 g^-1, concentration(Mannoheptulose) 0.0195 M, concentration(Glucose) 0.1 M
  ATP + Glucose => ADP + Glucose 6-phosphate; tissue pancreatic islet; inhibited by alpha-D-Mannoheptulopyranose; specific enz. activity 1.083e-07 ± 1.111e-08 mol s^-1 g^-1, concentration(ATP) 0.005 M, concentration(Mannoheptulose) 0.0195 M, concentration(Glucose) 0.02 M
  Glucose + ATP => ADP + Glucose 6-phosphate; tissue pancreatic islet; inhibited by alpha-D-Mannoheptulopyranose; concentration(Glucose) 0.001 M, specific enz. activity 5.833e-08 ± 5.556e-09 mol s^-1 g^-1, concentration(ATP) 0.005 M, concentration(Mannoheptulose) 0.0195 M
  ATP + Glucose => Glucose 6-phosphate + ADP; tissue pancreatic islet; inhibited by alpha-D-Mannoheptulopyranose; concentration(ATP) 0.005 M, concentration(Mannoheptulose) 0.0195 M, concentration(Glucose) 0.001 M, specific enz. activity 6.667e-08 ± 5.556e-09 mol s^-1 g^-1
  ATP + Glucose => ADP + Glucose 6-phosphate; tissue pancreatic islet; inhibited by alpha-D-Mannoheptulopyranose; concentration(Glucose) 0.02 M, concentration(Mannoheptulose) 0.0195 M, specific enz. activity 1.194e-07 ± 1.667e-08 mol s^-1 g^-1, concentration(ATP) 0.005 M
  Glucose + ATP => Glucose 6-phosphate + ADP; tissue pancreatic islet; inhibited by alpha-D-Mannoheptulopyranose; concentration(ATP) 0.005 M, specific enz. activity 1.472e-07 ± 2.5e-08 mol s^-1 g^-1, concentration(Glucose 6-phosphate) 0.1 M, concentration(Mannoheptulose) 0.0195 M
  Glucose + ATP => ADP + Glucose 6-phosphate; tissue pancreatic islet; pH 7.4, 37 °C; concentration(Glucose 6-phosphate) 0.02 M, concentration(ATP) 0.0001 M, Km(Glucose 6-phosphate) 5.6e-05 M, specific enz. activity 3.772e-08 ± 4.611e-09 mol s^-1 g^-1
  ATP + Glucose => Glucose 6-phosphate + ADP; tissue pancreatic islet; pH 7.4, 37 °C; concentration(ATP) 0.0001 M, concentration(Glucose 6-phosphate) 0.02 M, Km(Glucose 6-phosphate) 5.6e-05 M, specific enz. activity 2.3e-08 ± 2.833e-09 mol s^-1 g^-1
  ATP + Glucose => Glucose 6-phosphate + ADP; tissue pancreatic islet; rate law Product inhibition; pH 7.4, 37 °C; concentration(Glucose 6-phosphate) 0.00033 M, concentration(ATP) 0.0001 M, concentration(Glucose) 0.02 M, specific enz. activity 4.111e-09 ± 8.333e-10 mol s^-1 g^-1, Km(Glucose) 5.6e-05 M
  ATP + Glucose => Glucose 6-phosphate + ADP; tissue pancreatic islet; rate law Product inhibition; pH 7.4, 37 °C; specific enz. activity 3.778e-09 ± 6.111e-10 mol s^-1 g^-1, concentration(ATP) 0.0001 M, concentration(Glucose 6-phosphate) 0.00033 M, concentration(Glucose) 0.02 M, Km(Glucose) 5.6e-05 M
Rattus norvegicus: hexokinase (EC 2.7.1.1), Gck (P17712). Source: Kinetic studies of rat liver hekokinase D('glucokinase') in non-co-operative conditions show an ordered mechanism with MgADP as the last product to be released (PMID 12513690).
  ATP + Glucose => ADP + Glucose 6-phosphate; tissue liver; pH 8, 30 °C; Km(Glucose) 0.0035 to 0.005 M, Hill coefficient(Glucose) 1.4 to 1.6
Rattus norvegicus: hexokinase (EC 2.7.1.1), Hk2 (P27881). Source: Functional organization and evolution of mammalian hexokinases: mutations that caused the loss of catalytic activity in N-terminal halves of type I and type III isozymes (PMID 10462451).
  Glucose + ATP => ADP + Glucose 6-phosphate; Km(Glucose) 0.000104 ± 1.5e-05 M
  Glucose + ATP => ADP + Glucose 6-phosphate; Km(ATP) 0.000192 ± 6e-06 M
  ATP + Glucose => ADP + Glucose 6-phosphate; Km(Glucose) 0.000186 ± 4e-06 M
  Glucose + ATP => ADP + Glucose 6-phosphate; Km(ATP) 0.000364 ± 9e-06 M
  Glucose + ATP => Glucose 6-phosphate + ADP; concentration(ATP) 0.002 M, Km(Glucose) 0.000244 ± 1.6e-05 M
  Glucose + ATP => Glucose 6-phosphate + ADP; concentration(ATP) 0 to 0.004 M, Km(ATP) 0.00012 ± 1.5e-05 M
  Glucose + ATP => Glucose 6-phosphate + ADP; Ki(ATP) 6.8e-05 M, concentration(ATP) 0.006 M
Rattus norvegicus: hexokinase (EC 2.7.1.1), Hk2 (P27881). Source: Insulin does not change the intracellular distribution of hexokinase in rat heart (PMID 9755073).
  ATP + Glucose => Glucose 6-phosphate + ADP; tissue heart muscle; rate law Michaelis-Menten; pH 7.5, 22 °C; Km(Glucose) 4.07e-05 ± 9.12e-06 M, concentration(ATP) 0.0067 M, concentration(Glucose) 0.0003 to 0.00102 M, Vmax 1.223e-10 ± 2.933e-11 katal l^-1
  ATP + Glucose => Glucose 6-phosphate + ADP; tissue heart muscle; rate law Michaelis-Menten; pH 7.5, 22 °C; Vmax 2.867e-10 ± 5.317e-11 katal l^-1, Km(Glucose) 4.35e-05 ± 9.01e-06 M, concentration(ATP) 0.0067 M, concentration(Glucose) 0.0003 to 0.00102 M
  ATP + Glucose => Glucose 6-phosphate + ADP; tissue heart muscle; rate law Michaelis-Menten; pH 7.5, 22 °C; concentration(Glucose) 0.0003 to 0.00102 M, Vmax 3.283e-10 ± 2.667e-11 katal l^-1, concentration(ATP) 0.0067 M, Km(Glucose) 3.82e-05 ± 4.75e-06 M
  ATP + Glucose => Glucose 6-phosphate + ADP; tissue heart muscle; rate law Michaelis-Menten; pH 7.5, 22 °C; Km(Glucose) 6.52e-05 ± 7.46e-06 M, concentration(Glucose) 0.0003 to 0.00102 M, Vmax 2.15e-10 ± 1.883e-11 katal l^-1, concentration(ATP) 0.0067 M
  Glucose + ATP => Glucose 6-phosphate + ADP; tissue heart muscle; rate law Michaelis-Menten; pH 7.5, 22 °C; concentration(Glucose) 0.0003 to 0.00102 M, Km(Glucose) 4.74e-05 ± 4.48e-06 M, concentration(ATP) 0.0067 M, Vmax 1.733e-10 ± 2.2e-11 katal l^-1
  Glucose + ATP => ADP + Glucose 6-phosphate; tissue heart muscle; rate law Michaelis-Menten; pH 7.5, 22 °C; concentration(ATP) 0.0067 M, concentration(Glucose) 0.0003 to 0.00102 M, Vmax 3.983e-10 ± 1.025e-10 katal l^-1, Km(Glucose) 5.39e-05 ± 1.22e-05 M
  ATP + Glucose => ADP + Glucose 6-phosphate; tissue heart muscle; rate law Michaelis-Menten; pH 7.5, 22 °C; Vmax 4.017e-10 ± 5.95e-11 katal l^-1, concentration(Glucose) 0.0003 to 0.00102 M, Km(Glucose) 4.36e-05 ± 2.57e-06 M, concentration(ATP) 0.0067 M
  Glucose + ATP => Glucose 6-phosphate + ADP; tissue heart muscle; rate law Michaelis-Menten; pH 7.5, 22 °C; Vmax 1.472e-10 ± 2.017e-11 katal l^-1, Km(Glucose) 3.76e-05 ± 1.23e-05 M, concentration(Glucose) 0.0003 to 0.00102 M, concentration(ATP) 0.0067 M
Rattus norvegicus: glucokinase (EC 2.7.1.1 2.7.1.2). Source: The stimulus-secretion coupling of glucose-induced insulin release. Fasting-induced adaptation of key glycolytic enzymes in isolated islets (PMID 130379).
  ATP + Glucose => ADP + Glucose 6-phosphate; tissue pancreatic islet; specific enz. activity 1.783e-08 ± 2.056e-09 mol s^-1 g^-1, concentration(Glucose) 5e-05 M, concentration(ATP) 0.0001 M
  Glucose + ATP => Glucose 6-phosphate + ADP; tissue pancreatic islet; specific enz. activity 1.089e-08 ± 1.333e-09 mol s^-1 g^-1, concentration(ATP) 0.0001 M, concentration(Glucose) 5e-05 M
  ATP + Glucose => Glucose 6-phosphate + ADP; tissue pancreatic islet; concentration(ATP) 0.0001 M, concentration(Glucose) 5e-05 M, concentration(Glucose 6-phosphate) 0.00033 M, specific enz. activity 1.778e-09 ± 2.778e-10 mol s^-1 g^-1
  Glucose + ATP => Glucose 6-phosphate + ADP; tissue pancreatic islet; concentration(ATP) 0.0001 M, concentration(Glucose 6-phosphate) 0.00033 M, specific enz. activity 1.944e-09 ± 3.889e-10 mol s^-1 g^-1, concentration(Glucose) 5e-05 M
Rattus norvegicus: glucokinase (EC 2.7.1.2), Gck (P17712). Source: Studies on the use of sepharose-N-(6-aminohexanoyl)-2-amino-2-deoxy-D-glucopyranose for the large-scale purification of hepatic glucokinase (PMID 1275893).
  Glucose + ATP => Glucose 6-phosphate + ADP; tissue liver; inhibited by N-(6-Aminohexanoyl)-2-amino-2-deoxy-D-glucose; rate law Competitive inhibition; pH 8, 30 °C; concentration(Glucose) 0.005 to 0.05 M, Ki(N-(6-Aminohexanoyl)-2-amino-2-deoxy-D-glucose) 0.00075 M, concentration(N-(6-Aminohexanoyl)-2-amino-2-deoxy-D-glucose) 0.00066 to 0.00133 M, concentration(ATP) 0.005 M, concentration(unknown compound) 3.333e-07 katal l^-1
  ATP + Glucose => Glucose 6-phosphate + ADP; tissue liver; inhibited by N-(Glycylglycyl)-2-amino-2-deoxy-D-glucose; rate law Competitive inhibition; pH 8, 30 °C; concentration(unknown compound) 3.333e-07 katal l^-1, Ki(N-(Glycylglycyl)-2-amino-2-deoxy-D-glucose) 0.00075 M, concentration(Glucose) 0.005 to 0.05 M, concentration(ATP) 0.005 M
  Glucose + ATP => ADP + Glucose 6-phosphate; tissue liver; inhibited by N-((N-Glycylglycyl)glycyl)-2-amino-2-deoxy-D-glucose; rate law Competitive inhibition; pH 8, 30 °C; concentration(ATP) 0.005 M, concentration(Glucose) 0.005 to 0.05 M, concentration(unknown compound) 3.333e-07 katal l^-1, Ki(N-((N-Glycylglycyl)glycyl)-2-amino-2-deoxy-D-glucose) 0.0014 M
Rattus norvegicus: glucokinase (EC 2.7.1.2), Gck (P17712). Source: The stimulus-secretion coupling of glucose-induced insulin release. Fasting-induced adaptation of key glycolytic enzymes in isolated islets (PMID 130379).
  ATP + Glucose => ADP + Glucose 6-phosphate; tissue pancreatic islet; pH 7.4, 37 °C; Km(Glucose) 0.069 ± 0.018 M, Vmax 5.556e-07 mol s^-1 g^-1, concentration(ATP) 0.0001 M, concentration(Glucose) 0.0001 to 0.1 M
  ATP + Glucose => Glucose 6-phosphate + ADP; tissue pancreatic islet; pH 7.4, 37 °C; concentration(ATP) 0.0001 M, Km(Glucose) 0.091 ± 0.023 M, concentration(Glucose) 0.0001 to 0.1 M
  Glucose + ATP => Glucose 6-phosphate + ADP; tissue pancreatic islet; pH 7.4, 37 °C; Vmax 2.222e-07 mol s^-1 g^-1, concentration(ATP) 0.0001 M, Km(Glucose 6-phosphate) 0.0199 M, concentration(Glucose 6-phosphate) 0.0001 to 0.1 M
  ATP + Glucose => ADP + Glucose 6-phosphate; tissue pancreatic islet; specific enz. activity 5.278e-08 ± 5.556e-09 mol s^-1 g^-1, concentration(ATP) 0.0001 M, concentration(Glucose) 0.0001 M
  ATP + Glucose => ADP + Glucose 6-phosphate; tissue pancreatic islet; concentration(Glucose) 0.0001 M, concentration(ATP) 0.0001 M, specific enz. activity 3.611e-08 ± 5.556e-09 mol s^-1 g^-1
  ATP + Glucose => Glucose 6-phosphate + ADP; tissue pancreatic islet; specific enz. activity 8.889e-08 ± 1.111e-08 mol s^-1 g^-1, concentration(Glucose) 0.001 M, concentration(ATP) 0.0001 M
  Glucose + ATP => Glucose 6-phosphate + ADP; tissue pancreatic islet; specific enz. activity 3.389e-07 ± 3.056e-08 mol s^-1 g^-1, concentration(ATP) 0.0001 M, concentration(Glucose) 0.1 M
  Glucose + ATP => ADP + Glucose 6-phosphate; tissue pancreatic islet; specific enz. activity 2e-07 ± 1.944e-08 mol s^-1 g^-1, concentration(Glucose) 0.1 M, concentration(ATP) 0.0001 M
  Glucose + ATP => Glucose 6-phosphate + ADP; tissue pancreatic islet; concentration(ATP) 0.0001 M, concentration(Glucose) 0.0001 M, specific enz. activity 3.611e-08 ± 5.556e-09 mol s^-1 g^-1
  Glucose + ATP => ADP + Glucose 6-phosphate; tissue pancreatic islet; concentration(Glucose) 0.02 M, specific enz. activity 7.222e-08 ± 5.556e-09 mol s^-1 g^-1, concentration(ATP) 0.0001 M
  Glucose + ATP => ADP + Glucose 6-phosphate; tissue pancreatic islet; concentration(ATP) 0.0001 M, specific enz. activity 2.417e-07 ± 5.556e-09 mol s^-1 g^-1, concentration(Glucose) 0.1 M
  Glucose + ATP => ADP + Glucose 6-phosphate; tissue pancreatic islet; concentration(ATP) 0.0001 M, specific enz. activity 8.722e-09 ± 3.667e-09 mol s^-1 g^-1, concentration(Glucose 6-phosphate) 0.02 M
  ATP + Glucose => Glucose 6-phosphate + ADP; tissue pancreatic islet; concentration(ATP) 0.0001 M, concentration(Glucose) 0.02 M, specific enz. activity 1.836e-08 ± 7.944e-09 mol s^-1 g^-1
  Glucose + ATP => ADP + Glucose 6-phosphate; tissue pancreatic islet; concentration(Glucose 6-phosphate) 0.00033 M, concentration(Glucose) 0.02 M, concentration(ATP) 0.0001 M, specific enz. activity 1.889e-08 ± 6.444e-09 mol s^-1 g^-1
  Glucose + ATP => ADP + Glucose 6-phosphate; tissue pancreatic islet; concentration(ATP) 0.0001 M, concentration(Glucose 6-phosphate) 0.00033 M, concentration(Glucose 6-phosphate) 0.02 M, specific enz. activity 3.556e-09 ± 1.333e-09 mol s^-1 g^-1
Rattus norvegicus: glucokinase (EC 2.7.1.2), Gck (P17712). Source: Competitive inhibition of liver glucokinase by its regulatory protein (PMID 1889417).
  Glucose + ATP => ADP + Glucose 6-phosphate; tissue liver; rate law Hill Cooperativity; pH 7.1, 30 °C; concentration(unknown compound) 2.5e-07 katal l^-1, concentration(ATP) 0.001 M, concentration(Glucose) 0 to 0.5 M, S_half(Glucose) 0.009 M, Hill coefficient(Glucose) 1.58
  Glucose + ATP => Glucose 6-phosphate + ADP; tissue liver; concentration(ATP) 0.001 M, concentration(Enzyme) 2.5e-07 katal l^-1, concentration(Glucose) 0.005 M, S_half(Glucose) 0.014 M
  Glucose + ATP => ADP + Glucose 6-phosphate; tissue liver; S_half(Glucose) 0.008 M, concentration(Enzyme) 2.5e-07 katal l^-1, concentration(Glucose) 0.005 M, concentration(ATP) 0.001 M
Rattus norvegicus: glucokinase (EC 2.7.1.2), Gck (P17712). Source: The amino acid sequence of rat liver glucokinase deduced from cloned cDNA (PMID 2909525).
  ATP + Glucose => Glucose 6-phosphate + ADP; tissue liver; rate law Michaelis-Menten; pH 8, 30 °C; Km(Glucose) 0.005 M, Vmax 0.003 katal g^-1
Rattus norvegicus: glucokinase (EC 2.7.1.2), Gck (P17712), Gckr (Q07071), Gck (P17712). Source: Competitive inhibition of liver glucokinase by its regulatory protein (PMID 1889417).
  Glucose + ATP => Glucose 6-phosphate + ADP; tissue liver; rate law Competitive inhibition; pH 7.1, 30 °C; concentration(unknown compound) 0.0002667 katal l^-1, S_half(Glucose) 0.11 M, concentration(ATP) 0.001 M, concentration(Glucose) 0 to 0.5 M, concentration(unknown compound) 2.5e-07 katal l^-1, Hill coefficient(Glucose) 1.32
Saccharomyces cerevisiae: hexokinase (EC 2.7.1.1). Source: Competitive inhibition of liver glucokinase by its regulatory protein (PMID 1889417).
  Glucose + ATP => ADP + Glucose 6-phosphate; pH 7.1, 30 °C; concentration(Glucose) 2e-05 M, concentration(ATP) 0.001 M, Km(Glucose) 5e-05 M, concentration(unknown compound) 2.5e-07 katal l^-1
Saccharomyces cerevisiae: hexokinase (EC 2.7.1.1). Source: Measuring enzyme activities under standardized in vivo-like conditions for systems biology (PMID 20067525).
  Glucose + ATP => Glucose 6-phosphate + ADP
  Glucose + ATP => ADP + Glucose 6-phosphate
Saccharomyces cerevisiae: hexokinase (EC 2.7.1.1), HXK1 (P04806). Source: Kinetic and proteomic analyses of S-nitrosoglutathione-treated hexokinase A: consequences for cancer energy metabolism (PMID 17051422).
  ATP + Glucose => Glucose 6-phosphate + ADP; rate law Michaelis-Menten; pH 9; concentration(ATP) 0.003 M, concentration(Glucose) 0.0015 to 0.2 M, Km(Glucose) 0.00047 ± 6e-05 M, Vmax 0.004667 ± 8.333e-05 mol s^-1 g^-1
  Glucose + ATP => Glucose 6-phosphate + ADP; inhibited by S-Nitrosoglutathione; rate law Michaelis-Menten; pH 9; concentration(Glucose) 0.0015 to 0.2 M, Vmax 0.002817 ± 3.333e-05 mol s^-1 g^-1, Km(Glucose) 0.0003 ± 0.0001 M, concentration(ATP) 0.003 M
Saccharomyces cerevisiae: hexokinase (EC 2.7.1.1), HXK1 (P04806). Source: Inhibition and inactivation of glucose-phosphorylating enzymes from Saccharomyces cerevisiae by D-xylose (PMID 3906028).
  ATP + Glucose => Glucose 6-phosphate + ADP; pH 7.5, 25 °C; Km(Glucose) 0.00012 M, concentration(Glucose) 0 to 0.004 M, concentration(ATP) 0.01 M
  ATP + Glucose => Glucose 6-phosphate + ADP; inhibited by D-Xylose; rate law Competitive inhibition; pH 7.5, 25 °C; concentration(Glucose) 0 to 0.004 M, concentration(D-Xylose) 0 to 0.08 M, Ki(D-Xylose) 0.025 M, concentration(ATP) 0.01 M
Saccharomyces cerevisiae: hexokinase (EC 2.7.1.1), HXK2 (P04807). Source: Inhibition and inactivation of glucose-phosphorylating enzymes from Saccharomyces cerevisiae by D-xylose (PMID 3906028).
  Glucose + ATP => ADP + Glucose 6-phosphate; pH 7.5, 25 °C; Km(Glucose) 0.00012 M, concentration(ATP) 0.01 M, concentration(Glucose) 0 to 0.004 M
  ATP + Glucose => Glucose 6-phosphate + ADP; inhibited by D-Xylose; rate law Noncompetitive inhibition; pH 7.5, 25 °C; concentration(ATP) 0.01 M, Ki(D-Xylose) 0.08 M, concentration(D-Xylose) 0 to 0.08 M, concentration(Glucose) 0 to 0.004 M
Saccharomyces cerevisiae: glucokinase (EC 2.7.1.2), GLK1 (P17709). Source: Inhibition and inactivation of glucose-phosphorylating enzymes from Saccharomyces cerevisiae by D-xylose (PMID 3906028).
  ATP + Glucose => Glucose 6-phosphate + ADP; pH 7.5, 25 °C; Km(Glucose) 4e-05 M, concentration(Glucose) 0 to 0.004 M, concentration(ATP) 0.01 M
  Glucose + ATP => ADP + Glucose 6-phosphate; inhibited by D-Mannose; rate law Competitive inhibition; pH 7.5, 25 °C; concentration(ATP) 0.01 M, Ki(D-Mannose) 6e-05 M, concentration(Glucose) 0.004 M
  ATP + Glucose => ADP + Glucose 6-phosphate; inhibited by D-Xylose; rate law Competitive inhibition; pH 7.5, 25 °C; Ki(D-Xylose) 0.00085 M, concentration(ATP) 0.01 M, concentration(D-Xylose) 0 to 0.08 M, concentration(Glucose) 0 to 0.004 M
Schistosoma mansoni: hexokinase (EC 2.7.1.1), Q26609. Source: Enzymatic differences between hycanthone-resistant and sensitive strains of Schistosoma mansoni (PMID 2957147).
  ATP + Glucose => ADP + Glucose 6-phosphate; inhibited by Hycanthone; rate law Noncompetitive inhibition; Km(Glucose 6-phosphate) 9.1e-06 M, Ki(Hycanthone) 0.0005 M, concentration(Hycanthone) 0 to 0.0003 M
  ATP + Glucose => ADP + Glucose 6-phosphate; inhibited by Hycanthone; rate law Noncompetitive inhibition; concentration(Hycanthone) 0 to 0.0003 M, Ki(Hycanthone) 0.00078 M, Km(ATP) 0.00074 M
  ATP + Glucose => Glucose 6-phosphate + ADP; inhibited by Hycanthone; rate law Noncompetitive inhibition; Km(Glucose 6-phosphate) 4.8e-05 M, concentration(Hycanthone) 0 to 0.0003 M
  ATP + Glucose => Glucose 6-phosphate + ADP; inhibited by Hycanthone; rate law Noncompetitive inhibition; Km(ATP) 0.00286 M, concentration(Hycanthone) 0 to 0.0003 M
Streptococcus mutans: glucokinase (EC 2.7.1.2).
  Glucose + ATP => ADP + Glucose 6-phosphate; rate law Competitive product inhibition; pH 7.5, 22 °C; concentration(Glucose) 0.0005 to 0.01 M, Ki(Glucose 6-phosphate) 0.00031 M, concentration(ATP) 0.01 M, concentration(Glucose 6-phosphate) 0 to 0.002 M
  ATP + Glucose => ADP + Glucose 6-phosphate; rate law Uncompetitive product inhibition; concentration(ADP) 0 to 0.001 M, Km(Glucose) 0.00061 M, concentration(Glucose) 0.0005 to 0.01 M, Vmax 0.0001522 katal g^-1, Ki(ADP) 0.00071 M, concentration(ATP) 0.01 M
  ATP + Glucose => Glucose 6-phosphate + ADP; rate law Noncompetitive product inhibition; Ki(ADP) 0.00067 M, Ki(ADP) 0.00067 M, concentration(ATP) 0.0001 to 0.001 M, concentration(ADP) 0 to 0.005 M, Km(ATP) 0.00021 M, concentration(Glucose) 0.05 M, Vmax 0.0001867 katal g^-1
  Glucose + ATP => ADP + Glucose 6-phosphate; rate law Sequential ordered Bi Bi; Km(Glucose) 0.00061 M, Km(ATP) 0.00021 M, concentration(ATP) 0.0005 to 0.005 M, Vmax 0.0001522 to 0.0001867 katal g^-1
  Glucose + ATP => Glucose 6-phosphate + ADP; rate law Michaelis-Menten; pH 7.5; concentration(Mg2+) 0 to 0.01 M, Km(Mg2+) 0.00375 M, Vmax 0.0001522 to 0.0001867 katal g^-1
Sus scrofa: glucokinase (EC 2.7.1.2). Source: Competitive inhibition of liver glucokinase by its regulatory protein (PMID 1889417).
  Glucose + ATP => ADP + Glucose 6-phosphate; tissue liver; pH 7.1, 30 °C; concentration(Glucose) 0.002 M, concentration(unknown compound) 2.5e-07 katal l^-1, Km(Glucose) 0.0055 M, concentration(ATP) 0.001 M
Toxoplasma gondii: hexokinase (EC 2.7.1.1), HXK (Q969A8). Source: Characterisation of hexokinase in Toxoplasma gondii tachyzoites (PMID 12076625).
  Glucose + ATP => Glucose 6-phosphate + ADP; tissue tachyzoite; recombinant; pH 7, 37 °C; kcat 3.47 ± 0.09 s^-1, Km(Glucose) 8e-06 ± 8e-07 M, concentration(ATP) 0.002 M, concentration(Glucose) 5e-06 to 0.001 M, Vmax 0.06733 ± 0.0015 mol s^-1 g^-1
  Glucose + ATP => Glucose 6-phosphate + ADP; tissue tachyzoite; recombinant; pH 7, 37 °C; Vmax 0.0645 ± 0.0015 mol s^-1 g^-1, kcat 3.32 ± 0.35 s^-1, concentration(ATP) 0.0005 to 0.002 M, Km(ATP) 0.00105 ± 0.00025 M, concentration(Glucose) 0.0005 M
Triticum aestivum: hexokinase (EC 2.7.1.1), Q52QT9. Source: Wheatgerm hexokinase (LII): fluorimetric measurement of the binding of substrates and products (PMID 949981).
  ATP + Glucose => ADP + Glucose 6-phosphate; tissue germ; rate law Rapid equilibrium random; pH 7, 18 °C; Kd(Glucose) 0.00324 M, concentration(unknown compound) 4.8e-06 M, concentration(Glucose) 0.002 to 0.01 M, Km(Glucose) 0.0025 M
  ATP + Glucose => ADP + Glucose 6-phosphate; tissue germ; cofactor Mg2+; rate law Rapid equilibrium random; pH 7, 18 °C; concentration(unknown compound) 4.8e-06 M, Km(ATP) 0.0042 M, Kd(ATP) 0.00451 M, concentration(ATP) 0.0006 to 0.01 M
  Glucose 6-phosphate + ADP => Glucose + ATP; tissue germ
  Glucose 6-phosphate + ADP => ATP + Glucose; tissue germ
  ATP + Glucose => Glucose 6-phosphate + ADP; tissue germ; cofactor Mg2+
Ustilago maydis: hexokinase (EC 2.7.1.1). Source: Glycolysis in Ustilago maydis (PMID 18803552).
  ATP + Glucose => ADP + Glucose 6-phosphate; pH 6.4, 28 °C; concentration(ATP) 0.00025 to 0.0008 M, Vmax 1.5e-05 ± 5e-06 mol s^-1 g^-1, Km(ATP) 0.00032 M, Vmax 6.667e-06 ± 1.667e-06 mol s^-1 g^-1, concentration(Glucose) 0.001 M
  ATP + Glucose => ADP + Glucose 6-phosphate; pH 6.4, 28 °C; concentration(ATP) 0.00025 to 0.0008 M, Km(ATP) 0.00061 M, concentration(Glucose) 0.001 M, Vmax 1.5e-05 ± 5e-06 mol s^-1 g^-1, Vmax 3.333e-06 ± 6.667e-07 mol s^-1 g^-1
  ATP + Glucose => ADP + Glucose 6-phosphate; pH 6.4, 28 °C; concentration(ATP) 0.0027 M, concentration(Glucose) 1e-05 to 0.003 M, Km(Glucose) 0.0001 M
  ATP + Glucose => ADP + Glucose 6-phosphate; pH 6.4, 28 °C; concentration(Glucose) 1e-05 to 0.003 M, Km(Glucose) 8e-05 M, concentration(ATP) 0.0027 M
  Glucose + ATP => Glucose 6-phosphate + ADP